Disease: Hereditary fructose intolerance
KEGG disease H00071
Also called: Fructosemia
Category: Inherited metabolic disorder

Hereditary fructose intolerance or fructosemia (fructose in the blood) is an autosomal recessive disorder caused by a defect in an aldolase gene (aldolase B), which is normally expressed in liver and kidney. Aldolase is the enzyme that converts fructose 6P (a six-carbon compound) to glycerone-P and glyceraldehyde-3P (two three-carbon compounds).

Genes:
ALDOB (aldolase, fructose-bisphosphate B)

Pathways:
Fructose and mannose metabolism (hsa00051)
Glycolysis / Gluconeogenesis (hsa00010)

Classification:
Human diseases in ICD-11 classification > 05 Endocrine, nutritional or metabolic diseases > Metabolic disorders > Inborn errors of metabolism > 5C51  Inborn errors of carbohydrate metabolism

Cross-references:
ICD-11: 5C51.50
MeSH: D005633
OMIM: 229600

References:
Wong D. Hereditary fructose intolerance. Mol Genet Metab 85:165-7 (2005) PMID:9610797
Ali M et al. Hereditary fructose intolerance. J Med Genet 35:353-65 (1998) PMID:9610797
